Regulon: Rex1 regulon
Organism: Thermotoga petrophila RKU-1
Source: RegPrecise 3
Regulator type: Transcription factor
Regulation mode: repressor
Size: 7 genes in 1 operons
Method: comparative genomics reconstruction; positions are relative to the first gene's start codon
Biological process: Energy metabolism
Effector: NADH
Regulator family: Rex
Regulator locus tag: Tpet_1366
Regulog: Rex1 - Thermotogales

Regulated operons:
- TM1420-TM1421-TM1423-hydC-hydB-hydA-rex1. Site: TTGTGAAGTAGGTAACAA at -119 (score 6.6). Genes: TM1420 (Tpet_1372): Fe-hydrogenase, thioredoxin subunit, 2Fe-2S cluster binding protein; TM1421 (Tpet_1371): Fe-hydrogenase, 2Fe-2S iron-sulfur cluster binding protein; TM1423 (Tpet_1370): predicted protein serine/threonine phosphatase; hydC (Tpet_1369): Fe-hydrogenase, gamma subunit, FeS cluster containing; hydB (Tpet_1368): Fe-hydrogenase, beta subunit, FeS cluster, FMN, NAD(P)H dehydrogenase activity; hydA (Tpet_1367): Fe-hydrogenase, alpha subunit, FeS cluster, hydrogenase activity; rex1 (Tpet_1366): Redox sensitive transcriptional regulator paralog, Rex family.
